C1b-C2b:*-*:C1c+C8y-C2c+C8y; C1c-C2c:*-*:C1b+C6a+N1a-C2b+C6a+N1a
KEGG reaction class RC01328 (atom-type changes at the reaction centre, the different atoms and the matched atoms)

## Substrate-product pairs
- L-Tryptophan / alpha,beta-Didehydrotryptophan

## Reactions
- L-Tryptophan + Oxygen <=> alpha,beta-Didehydrotryptophan + Hydrogen peroxide (R05317)
